Colneleate
KEGG compound C19827
Also called: (8E)-9-[(1E,3Z)-Nona-1,3-dien-1-yloxy]non-8-enoate

## Properties
- Formula: C18H30O3
- Exact mass: 294.2195
- Mol weight: 294.43

## Reactions
- 9(S)-HPODE <=> Colneleate + H2O (R09699, EC 4.2.1.121)

## Classification
- Lipids > FA  Fatty acyls > FA10 Fatty ethers

## Cross-references
- CAS: 52761-34-9
- PubChem: 135626294
- LIPIDMAPS: LMFA10000001
- KNApSAcK: C00000449
